heminordihydroguaiaretic acid
Homo sapiens, Comparative Toxicogenomics Database, MeSH C042349

Heminordihydroguaiaretic acid results in increased expression of protein:
- BAX, BBC3 (PMID 17393435)

Heminordihydroguaiaretic acid results in increased activity of protein:
- CASP3, CASP9 (PMID 17393435)

Interactions in context:
- heminordihydroguaiaretic acid results in increased stability of and results in increased expression of TP53 protein (PMID 17393435)
